RHEA:69528: 4-amino-4-deoxychorismate synthase (2-amino-4-deoxychorismate-forming)

Enzyme classification: EC 2.6.1.123, 4-amino-4-deoxychorismate synthase (2-amino-4-deoxychorismate-forming)
Equation: chorismate + 2 L-glutamine + H2O = 4-amino-4-deoxychorismate + 2 L-glutamate + NH4(+)
Left side:
- chorismate [chorismate(2−)]: CHEBI:29748; formula C10H8O6, charge -2; SMILES C=C(O[C@@H]1C=C(C(=O)[O-])C=C[C@H]1O)C(=O)[O-]
- H2O [water]: CHEBI:15377; formula H2O, charge 0; SMILES O
- 2 x L-glutamine [L-glutamine zwitterion]: CHEBI:58359; formula C5H10N2O3, charge 0; SMILES NC(=O)CC[C@H]([NH3+])C(=O)[O-]
Right side:
- 4-amino-4-deoxychorismate [4-amino-4-deoxychorismate(1−)]: CHEBI:58406; formula C10H10NO5, charge -1; SMILES C=C(O[C@@H]1C=C(C(=O)[O-])C=C[C@H]1[NH3+])C(=O)[O-]
- NH4(+) [ammonium]: CHEBI:28938; formula H4N, charge 1; SMILES [NH4+]
- 2 x L-glutamate [L-glutamate(1−)]: CHEBI:29985; formula C5H8NO4, charge -1; SMILES [NH3+][C@@H](CCC(=O)[O-])C(=O)[O-]
Reaction SMILES (left to right): C=C(O[C@@H]1C=C(C(=O)[O-])C=C[C@H]1O)C(=O)[O-].NC(=O)CC[C@H]([NH3+])C(=O)[O-].NC(=O)CC[C@H]([NH3+])C(=O)[O-].[H]O[H]>>C=C(O[C@@H]1C=C(C(=O)[O-])C=C[C@H]1[NH3+])C(=O)[O-].[NH3+][C@@H](CCC(=O)[O-])C(=O)[O-].[NH3+][C@@H](CCC(=O)[O-])C(=O)[O-].[H][N+]([H])([H])[H]
Status: approved, chemically balanced.
Cross-references: MetaCyc RXN-22440
Comment: Multi-step reaction: RHEA:11672 + RHEA:69568

Literature: PMID:19275258, PMID:23230967
